MNXR206767: reaction in the MetaNetX namespace

Reaction: regorafenib [side 1] = regorafenib [side 2]
Mass and charge balanced. Transport between compartments.
Compounds:
- regorafenib (MNXM80644; chebi:68647), C21H15ClF4N4O3, charge 0, SMILES CNC(=O)C1=CC(OC2=CC=C(NC(=O)NC3=CC(C(F)(F)F)=C(Cl)C=C3)C(F)=C2)=CC=N1

The same reaction in each source database:
- VMH REGFNBte: Regorafenib [cytosol] => Regorafenib [extracellular]
- VMH REGFNBtepp: Regorafenib [cytosol] => Regorafenib [periplasm]
- VMH REGFNBtex: Regorafenib [extracellular] => Regorafenib [periplasm]
